Exposure to elevated glucose concentrations alters the metabolomic profile of bovine blastocysts
Exposure to elevated glucose concentrations alters the metabolomic profile of bovine blastocysts. Karen Uhde, et al. PLoS One. 2018;13(6):e0199310. PMC6010268, F4

Biochemical components of glycolysis, the tricarboxylic acid cycle, and the hexosamine pathway altered when bovine blastocysts were cultured in the presence of 3 mM (compared of 0 mM) glucose. Metabolites shown in green decreased and those in red increased in blastocysts exposed to 3 mM glucose, or in medium conditioned by these blastocysts, compared to control conditions (without glucose).
